PSF1 (SGD:S000002420)
Organism: Saccharomyces cerevisiae S288C
Type: Gene Ontology causal activity model

Annotated activities:
- PSF1 has no recorded molecular function [GO_REF:0000015]
- PSF1 acts in double-strand break repair via break-induced replication [PMID 20516198]
- PSF1 acts in DNA-templated DNA replication [PMID 12730134]
Other statements:
- PSF1 (part of CMG complex) [PMID 26524492]
- PSF1 (part of DNA replication preinitiation complex) [PMID 12730134]
- PSF1 (part of GINS complex) [PMID 12768207]